GOLGA2P7 (Homo sapiens): relations recorded in Comparative Toxicogenomics Database

GOLGA2P7 is affected by N,N-diethyl-m-toluamide [PMID 28991164]; acrylamide [PMID 32763439]; bisphenol A [PMID 25047013]; doxorubicin [PMID 29803840]; fipronil [PMID 28991164].